RNF14 (ring finger protein 14)
Homo sapiens, UbiBrowser, known E3 ligase substrates

E3 family: RING

Substrates (2):
- ETF1 (eukaryotic translation termination factor 1): ERF1_HUMAN: Ubiquitinated at Lys-279 via 'Lys-6'-linked polyubiquitin chains by RNF14 and RNF25 in response to ribosome collisions (ribosome stalling), leading to its degradation by the proteasome and rescue of stalled ribosomes.; PMID 36638793
- RNF14 (ring finger protein 14): PMID 22199232
